sintGEM: Endocytosis
Organism: Sungouiella intermedia
24 reactions and 2 genes.

- ATP + 1-phosphatidyl-1D-myo-inositol 4-phosphate (1-16:0, 2-16:1) → ADP + H+ + 1-phosphatidyl-1D-myo-inositol 4,5-bisphosphate (1-16:0, 2-16:1) in the nucleus. PI 4-P 5-kinase (1-16:0, 2-16:1), nucleus (EC 2.7.1.68), encoded by YDR208W [Seq_2209]. PMID 22345606.
- ATP + 1-phosphatidyl-1D-myo-inositol 4-phosphate (1-16:1, 2-16:1) → ADP + H+ + 1-phosphatidyl-1D-myo-inositol 4,5-bisphosphate (1-16:1, 2-16:1) in the nucleus. PI 4-P 5-kinase (1-16:1, 2-16:1), nucleus (EC 2.7.1.68), encoded by YDR208W [Seq_2209]. PMID 22345606.
- ATP + 1-phosphatidyl-1D-myo-inositol 4-phosphate (1-18:0, 2-16:1) → ADP + H+ + 1-phosphatidyl-1D-myo-inositol 4,5-bisphosphate (1-18:0, 2-16:1) in the nucleus. PI 4-P 5-kinase (1-18:0, 2-16:1), nucleus (EC 2.7.1.68), encoded by YDR208W [Seq_2209]. PMID 22345606.
- ATP + 1-phosphatidyl-1D-myo-inositol 4-phosphate (1-18:1, 2-16:1) → ADP + H+ + 1-phosphatidyl-1D-myo-inositol 4,5-bisphosphate (1-18:1, 2-16:1) in the nucleus. PI 4-P 5-kinase (1-18:1, 2-16:1), nucleus (EC 2.7.1.68), encoded by YDR208W [Seq_2209]. PMID 22345606.
- ATP + 1-phosphatidyl-1D-myo-inositol 4-phosphate (1-16:0, 2-18:1) → ADP + H+ + 1-phosphatidyl-1D-myo-inositol 4,5-bisphosphate (1-16:0, 2-18:1) in the nucleus. PI 4-P 5-kinase (1-16:0, 2-18:1), nucleus (EC 2.7.1.68), encoded by YDR208W [Seq_2209]. PMID 22345606.
- ATP + 1-phosphatidyl-1D-myo-inositol 4-phosphate (1-16:1, 2-18:1) → ADP + H+ + 1-phosphatidyl-1D-myo-inositol 4,5-bisphosphate (1-16:1, 2-18:1) in the nucleus. PI 4-P 5-kinase (1-16:1, 2-18:1), nucleus (EC 2.7.1.68), encoded by YDR208W [Seq_2209]. PMID 22345606.
- ATP + 1-phosphatidyl-1D-myo-inositol 4-phosphate (1-18:0, 2-18:1) → ADP + H+ + 1-phosphatidyl-1D-myo-inositol 4,5-bisphosphate (1-18:0, 2-18:1) in the nucleus. PI 4-P 5-kinase (1-18:0, 2-18:1), nucleus (EC 2.7.1.68), encoded by YDR208W [Seq_2209]. PMID 22345606.
- ATP + 1-phosphatidyl-1D-myo-inositol 4-phosphate (1-18:1, 2-18:1) → ADP + H+ + 1-phosphatidyl-1D-myo-inositol 4,5-bisphosphate (1-18:1, 2-18:1) in the nucleus. PI 4-P 5-kinase (1-18:1, 2-18:1), nucleus (EC 2.7.1.68), encoded by YDR208W [Seq_2209]. PMID 22345606.
- ATP + 1-phosphatidyl-1D-myo-inositol 4-phosphate (1-16:0, 2-16:1) → H+ + ADP + 1-phosphatidyl-1D-myo-inositol 4,5-bisphosphate (1-16:0, 2-16:1) in the cell envelope. PI 4-P 5-kinase (1-16:0, 2-16:1), cell envelope (EC 2.7.1.68), encoded by YDR208W [Seq_2209]. PMID 22345606.
- ATP + 1-phosphatidyl-1D-myo-inositol 4-phosphate (1-16:1, 2-16:1) → H+ + ADP + 1-phosphatidyl-1D-myo-inositol 4,5-bisphosphate (1-16:1, 2-16:1) in the cell envelope. PI 4-P 5-kinase (1-16:1, 2-16:1), cell envelope (EC 2.7.1.68), encoded by YDR208W [Seq_2209]. PMID 22345606.
- ATP + 1-phosphatidyl-1D-myo-inositol 4-phosphate (1-18:0, 2-16:1) → H+ + ADP + 1-phosphatidyl-1D-myo-inositol 4,5-bisphosphate (1-18:0, 2-16:1) in the cell envelope. PI 4-P 5-kinase (1-18:0, 2-16:1), cell envelope (EC 2.7.1.68), encoded by YDR208W [Seq_2209]. PMID 22345606.
- ATP + 1-phosphatidyl-1D-myo-inositol 4-phosphate (1-18:1, 2-16:1) → H+ + ADP + 1-phosphatidyl-1D-myo-inositol 4,5-bisphosphate (1-18:1, 2-16:1) in the cell envelope. PI 4-P 5-kinase (1-18:1, 2-16:1), cell envelope (EC 2.7.1.68), encoded by YDR208W [Seq_2209]. PMID 22345606.
- ATP + 1-phosphatidyl-1D-myo-inositol 4-phosphate (1-16:0, 2-18:1) → H+ + ADP + 1-phosphatidyl-1D-myo-inositol 4,5-bisphosphate (1-16:0, 2-18:1) in the cell envelope. PI 4-P 5-kinase (1-16:0, 2-18:1), cell envelope (EC 2.7.1.68), encoded by YDR208W [Seq_2209]. PMID 22345606.
- ATP + 1-phosphatidyl-1D-myo-inositol 4-phosphate (1-16:1, 2-18:1) → H+ + ADP + 1-phosphatidyl-1D-myo-inositol 4,5-bisphosphate (1-16:1, 2-18:1) in the cell envelope. PI 4-P 5-kinase (1-16:1, 2-18:1), cell envelope (EC 2.7.1.68), encoded by YDR208W [Seq_2209]. PMID 22345606.
- ATP + 1-phosphatidyl-1D-myo-inositol 4-phosphate (1-18:0, 2-18:1) → H+ + ADP + 1-phosphatidyl-1D-myo-inositol 4,5-bisphosphate (1-18:0, 2-18:1) in the cell envelope. PI 4-P 5-kinase (1-18:0, 2-18:1), cell envelope (EC 2.7.1.68), encoded by YDR208W [Seq_2209]. PMID 22345606.
- ATP + 1-phosphatidyl-1D-myo-inositol 4-phosphate (1-18:1, 2-18:1) → H+ + ADP + 1-phosphatidyl-1D-myo-inositol 4,5-bisphosphate (1-18:1, 2-18:1) in the cell envelope. PI 4-P 5-kinase (1-18:1, 2-18:1), cell envelope (EC 2.7.1.68), encoded by YDR208W [Seq_2209]. PMID 22345606.
- phosphatidylcholine (1-16:0, 2-16:1) + H2O → choline + H+ + phosphatidate (1-16:0, 2-16:1) in the cell envelope. PC phospholipase D (1-16:0, 2-16:1), cell envelope (EC 3.1.4.4), encoded by YKR031C [Seq_727]. PMID 22345606.
- H2O + phosphatidylcholine (1-16:1, 2-16:1) → choline + H+ + phosphatidate (1-16:1, 2-16:1) in the cell envelope. PC phospholipase D (1-16:1, 2-16:1), cell envelope (EC 3.1.4.4), encoded by YKR031C [Seq_727]. PMID 22345606.
- H2O + phosphatidylcholine (1-18:0, 2-16:1) → choline + H+ + phosphatidate (1-18:0, 2-16:1) in the cell envelope. PC phospholipase D (1-18:0, 2-16:1), cell envelope (EC 3.1.4.4), encoded by YKR031C [Seq_727]. PMID 22345606.
- H2O + phosphatidylcholine (1-18:1, 2-16:1) → choline + H+ + phosphatidate (1-18:1, 2-16:1) in the cell envelope. PC phospholipase D (1-18:1, 2-16:1), cell envelope (EC 3.1.4.4), encoded by YKR031C [Seq_727]. PMID 22345606.
- H2O + phosphatidylcholine (1-16:0, 2-18:1) → choline + H+ + phosphatidate (1-16:0, 2-18:1) in the cell envelope. PC phospholipase D (1-16:0, 2-18:1), cell envelope (EC 3.1.4.4), encoded by YKR031C [Seq_727]. PMID 22345606.
- H2O + phosphatidylcholine (1-16:1, 2-18:1) → choline + H+ + phosphatidate (1-16:1, 2-18:1) in the cell envelope. PC phospholipase D (1-16:1, 2-18:1), cell envelope (EC 3.1.4.4), encoded by YKR031C [Seq_727]. PMID 22345606.
- H2O + phosphatidylcholine (1-18:0, 2-18:1) → choline + H+ + phosphatidate (1-18:0, 2-18:1) in the cell envelope. PC phospholipase D (1-18:0, 2-18:1), cell envelope (EC 3.1.4.4), encoded by YKR031C [Seq_727]. PMID 22345606.
- H2O + phosphatidylcholine (1-18:1, 2-18:1) → choline + H+ + phosphatidate (1-18:1, 2-18:1) in the cell envelope. PC phospholipase D (1-18:1, 2-18:1), cell envelope (EC 3.1.4.4), encoded by YKR031C [Seq_727]. PMID 22345606.